Text mining of the figure suggests these Homo sapiens genes: CD14, CDH5, BDNF, TFPI, HPE1
Text mining of the figure suggests these Mus musculus genes: hs, Ie, Tlr4, Cd14, Cdh5, Bdnf, Tfpi, Ltp

Caption: Heparanase-2 prevents inflammation by stabilizing membrane bound heparan sulfate from heparanse-1 degradation. (A) In quiescent endothelium, the endothelial glycocalyx (eGC), here exemplarily represented by the glycosaminoglycan heparan sulfate (HS) and the proteoglycan syndecan-1, is a complex layer on top of the endothelial surface. Excess heparanase-2 (Hpa-2) stabilizes membrane bound HS and only low concentrations of Heparanase-1 (Hpa-1) are found within the circulation (a broad surrogate of its local concentration). (B) In septic endothelium, lipopolysaccharide (LPS) binds to the receptor cluster of differentiation 14 (CD14) and is via lymphocyte antigen 96, MD2, transferred to toll-like receptor (TLR)-4, which is then activated. Downstream of TLR4 the inflammatory transcription factor NF-κB is activated which leads to production and release of cytokines, e.g. interleukin (IL)-6. Consequentially, the HS specific glucuronidase Hpa-1 is activated and degrades eGC by cleaving membrane bound HS chains. Shed HS fragments circulate and stimulate themselves TLR-4 in turn leading to a vicious cycle of inflammation. Unburied adhesion receptors and disruption of the endothelial cleft lead to endothelial mediated accelerated inflammation and leakage. Hpa-1 up-regulates the expression and activity of the coagulation initiator- tissue factor (TF) and at the time interacts with the tissue factor pathway inhibitor (TFPI) on the cell surface membrane of endothelial cells, leading to dissociation of TFPI and therefore resulting in increased cell surface coagulation activity. Additionally, loss of HS chains enables increased platelet aggregation and mediates loss of antithrombin-III activity. Free circulating HS fragments trigger production of mitochondrial reactive oxygen species (ROS) resulting in (septic) cardiomyopathy. At the same time they competitively inhibit brain derived neurotrophic factor (BDNF), leading to cognitive dysfunction. Hpa-2 prevents membrane bound HS from being shed by Hpa-1. Therefore, LPS cannot be transferred from CD14 to TLR-4 and downstream signaling is inhibited. Circulating HS fragments are likely to be antagonized by Hpa-2 as well. As an acquired deficiency of Hpa-2 is found in sepsis, these protective functions are most likely critically diminished.
Paper: Targeting the “sweet spot” in septic shock – A perspective on the endothelial glycocalyx regulating proteins Heparanase-1 and -2. Thorben Pape, et al. Matrix Biol Plus. 2021 Dec;12:100095. PMC8669377, F2
Pathway figure: Targeting the “sweet spot” in septic shock – A perspective on the endothelial glycocalyx regulating proteins Heparanase-1 and -2
